chaetomugilin D
Mus musculus, Comparative Toxicogenomics Database, MeSH C539431

Interactions in context:
- chaetomugilin D results in increased expression of and results in increased secretion of TNF protein (PMID 28535995)
